FST: pathway-derived functional interactions
Reactome functional interaction network. Organism: Homo sapiens.

FST is acted on by [expression control] EP300, FOXA1, FOXA2, MAFF, MAFK.
FST is functionally linked, without direction, to [same complex, shared input] BMP2, BMP4, BMP7, BMPR1A, BMPR1B, BMPR2, HJV, INHBA, INHBB, RGMA, RGMB.
FST is functionally linked, without direction, to [shared input] BAMBI.